Xenopus mink1 regulates heart development and LRO cell fate via wnt signalling pathway
Organism: Xenopus tropicalis
Type: Gene Ontology causal activity model

Activities:
1. coreceptor activity, enabled by mink1 [PMID 36572140]
   input: hmga2 [PMID 36572140]; ctnnb1 [PMID 36572140]
   occurs in: cytosol [PMID 36572140]
   part of: canonical Wnt signaling pathway [PMID 36572140]
   is causally upstream of or within step 2 (heart development) [PMID 36572140]
2. heart development
   part of: determination of heart left/right asymmetry (part of Spemann organizer formation) [PMID 36572140]

Gene products: ctnnb1, hmga2, mink1